A drug group

[Class]
- Anti-inflammatory
- DG01955  Corticosteroid
- DG02068  Glucocorticoid
- Metabolizing enzyme substrate
- DG01633  CYP3A/CYP3A4 substrate
- DG02913  CYP3A4 substrate

This drug group is Methylprednisolone.
KEGG drug group DG00410

[Members]
- D00407  Methylprednisolone (JP19/USP/INN)  <JP/US>
- D00751  Methylprednisolone sodium succinate (JAN/USP)  <JP/US>
- D00979  Methylprednisolone acetate (JAN/USP)  <JP/US>
- D05000  Methylprednisolone hemisuccinate (USP); Methylprednisolone succinate (JP19)
- D05001  Methylprednisolone sodium phosphate (USAN)
- D05002  Methylprednisolone suleptanate (USAN/INN)
- D07203  Methylprednisolone aceponate (INN)

[Comment]
- ATC code: D07AA01 D10AA02 H02AB04
